Compound: Melezitose
KEGG compound C08243

Properties
- Formula: C18H32O16
- Exact mass: 504.1690
- Mol weight: 504.44

Cross-references
- CAS: 597-12-6
- PubChem: 10442
- ChEBI: 6731
- KNApSAcK: C00001141
- J-GLOBAL: J9.861B
